# CNBP (CCHC-type zinc finger nucleic acid binding protein)

Organism: Homo sapiens
Source: OmniPath curated transcription factor targets

Targets, with the resources that list them (1):
- MYC (MYC proto-oncogene, bHLH transcription factor): SIGNOR, TRRUST; PMID 23774591
